Pathway figure: Dependence between estrogen sulfotransferase (SULT1E1) and nuclear transcription factor Nrf-2 regulations via oxidative stress in breast cancer
Paper: Dependence between estrogen sulfotransferase (SULT1E1) and nuclear transcription factor Nrf-2 regulations via oxidative stress in breast cancer. Aarifa Nazmeen, et al. Mol Biol Rep. ;47(6):4691-4698. PMC9248037, F3
Possible Homo sapiens genes, matched automatically to the figure's text: HNF4A, SULT1E1, GSK3B
Possible Mus musculus genes, matched automatically to the figure's text: Hnf4a, Sult1e1, 106821731, Gsk3b

Caption: Stress activation of Nrf2 and HNF α mediated induction of SULT1E1 and its role in Estradiol regulation via P13K pathway
